Nodal
Organism: Mus musculus
Protein name: Nodal

Ligands in cell-cell communication lists:
Fst (Follistatin): listed by OmniPath ligrecextra; stimulation
Inhba (Inhibin beta A chain): listed by OmniPath ligrecextra; inhibition
Inhbb (Inhibin beta B chain): listed by OmniPath ligrecextra; inhibition
Inhbc (Inhibin beta C chain): listed by OmniPath ligrecextra; inhibition
Inhbe (Inhibin beta E chain): listed by OmniPath ligrecextra; inhibition
Lefty1 (Left-right determination factor 1): listed by OmniPath ligrecextra; inhibition
Lefty2 (Left-right determination factor 2): listed by OmniPath ligrecextra; inhibition